Sinomenine
KEGG compound C09643

[Properties]
* Formula: C19H23NO4
* Exact mass: 329.1627
* Mol weight: 329.39

[Classification]
* Phytochemical compounds > Alkaloids > Alkaloids derived from tyrosine > Isoquinoline alkaloids

[Cross-references]
* CAS: 115-53-7
* PubChem: 11833
* KNApSAcK: C00001918
* NIKKAJI: J5.269H
